Organism: Homo sapiens
Modification: phosphorylation

Substrates and sites (the sources may list a subunit or partner of the modifying enzyme):
1. CCNH: Ser304 [SIGNOR; PMID 10993082]
2. E2F1: Ser375 [SIGNOR; PMID 18794899, 22945643]
3. H3-3B: Ser11 [SIGNOR; PMID 18418385]
4. H3-4: Ser11 [SIGNOR; PMID 18418385]
5. H3C3: Ser11 [SIGNOR; PMID 18418385]
6. SMAD1: Ser187 [PhosphoSite, SIGNOR, phosphoELM; PMID 19914161]; Ser195 [HPRD, PhosphoSite, SIGNOR, phosphoELM; PMID 19914161, 19914168]; Ser206 [HPRD, PhosphoSite, SIGNOR, phosphoELM; PMID 19914161]; Ser214 [HPRD, PhosphoSite, SIGNOR, phosphoELM; PMID 19914161, 19914168]
7. SMAD3: Thr179 [SIGNOR; PMID 19914161]; Ser208 [HPRD, PhosphoSite, SIGNOR, phosphoELM; PMID 19914161]; Ser213 [SIGNOR; PMID 19914161, 19914168]
8. STAT1: Ser727 [PhosphoSite, REACH, RLIMS-P, SIGNOR, Sparser; PMID 23352233, 24069555, 24088064, 24139904, 26182352, 28139375, 28448849, 28805801, 29239838, 31248103, 31495563, 31552016, 31717492, 34155388]

Enzyme: MED13L
Protein name: Mediator of RNA polymerase II transcription subunit 13-like